Transcription factor: FOXL1 (forkhead box L1)
Species: Homo sapiens
Database: CollecTRI
Content: signed transcription factor to target gene interactions collected from curated and text-mined resources

Activated targets (1):
- BMP4 (bone morphogenetic protein 4): ExTRI, TRRUST; PMID 17873379, 9203584

Targets with no sign in the literature, counted as activated by default (1):
- BMP2 (bone morphogenetic protein 2): ExTRI; PMID 9203584
